Pathway: 5,6,7,8-tetrahydromethanopterin biosynthesis
Organism: Methanoregula boonei (strain DSM 21154 / JCM 14090 / 6A8)

Class: Cofactor biosynthesis

Member: GTP cyclohydrolase MptA, gene mptA (Mboo_0480), UniProt A7I5I7, EC 3.5.4.39
  GTP + H2O = 7,8-dihydroneopterin 2',3'-cyclic phosphate + formate + diphosphate + H(+) [RHEA:25860]
  Cofactors: Fe(2+)
  Evidence for the pathway: by sequence model
